MNXR199205: reaction in the MetaNetX namespace

Reaction: UDP (MNXM1102128) + 3-O-{beta-D-Xyl-(1->3)-[beta-D-Gal-(1->2)]-beta-D-GlcA}-quillaic acid beta-D-Api-(1->3)-beta-D-Xyl-(1->4)-alpha-L-Rha-(1->2)-beta-D-Fuc ester (MNXM1413221) + H(+) (MNXM1) = UDP-alpha-D-apiose (MNXM1108327) + 3-O-{beta-D-Xyl-(1->3)-[beta-D-Gal-(1->2)]-beta-D-GlcA}-quillaic acid beta-D-Xyl-(1->4)-alpha-L-Rha-(1->2)-beta-D-Fuc ester (MNXM1413217)
Mass and charge balanced.
Compounds:
- UDP (MNXM1102128; chebi:58223), C9H11N2O12P2, charge -3, SMILES O=C1C=CN([C@@H]2O[C@H](COP(=O)([O-])OP(=O)([O-])[O-])[C@@H](O)[C@H]2O)C(=O)N1
- 3-O-{beta-D-Xyl-(1->3)-[beta-D-Gal-(1->2)]-beta-D-GlcA}-quillaic acid beta-D-Api-(1->3)-beta-D-Xyl-(1->4)-alpha-L-Rha-(1->2)-beta-D-Fuc ester (MNXM1413221; chebi:234176), C69H107O36, charge -1, SMILES C[C@@H]1O[C@@H](O[C@H]2[C@H](OC(=O)[C@]34CCC(C)(C)C[C@H]3C3=CC[C@@H]5[C@@]6(C)CC[C@H](O[C@@H]7O[C@H](C(=O)[O-])[C@@H](O)[C@H](O[C@@H]8OC[C@@H](O)[C@H](O)[C@H]8O)[C@H]7O[C@@H]7O[C@H](CO)[C@H](O)[C@H](O)[C@H]7O)[C@@](C)(C=O)[C@@H]6CC[C@@]5(C)[C@]3(C)C[C@H]4O)O[C@H](C)[C@H](O)[C@@H]2O)[C@H](O)[C@H](O)[C@H]1O[C@@H]1OC[C@@H](O)[C@H](O[C@@H]2OC[C@](O)(CO)[C@H]2O)[C@H]1O
- H(+) (MNXM1; mnx:PROTON), H, charge 1, SMILES [H+]
- UDP-alpha-D-apiose (MNXM1108327; chebi:73883), C14H20N2O16P2, charge -2, SMILES O=C1C=CN([C@@H]2O[C@H](COP(=O)([O-])OP(=O)([O-])O[C@H]3OC[C@](O)(CO)[C@H]3O)[C@@H](O)[C@H]2O)C(=O)N1
- 3-O-{beta-D-Xyl-(1->3)-[beta-D-Gal-(1->2)]-beta-D-GlcA}-quillaic acid beta-D-Xyl-(1->4)-alpha-L-Rha-(1->2)-beta-D-Fuc ester (MNXM1413217; chebi:234167), C64H99O32, charge -1, SMILES C[C@@H]1O[C@@H](O[C@H]2[C@H](OC(=O)[C@]34CCC(C)(C)C[C@H]3C3=CC[C@@H]5[C@@]6(C)CC[C@H](O[C@@H]7O[C@H](C(=O)[O-])[C@@H](O)[C@H](O[C@@H]8OC[C@@H](O)[C@H](O)[C@H]8O)[C@H]7O[C@@H]7O[C@H](CO)[C@H](O)[C@H](O)[C@H]7O)[C@@](C)(C=O)[C@@H]6CC[C@@]5(C)[C@]3(C)C[C@H]4O)O[C@H](C)[C@H](O)[C@@H]2O)[C@H](O)[C@H](O)[C@H]1O[C@@H]1OC[C@@H](O)[C@H](O)[C@H]1O
EC numbers: 2.4.2.-

The same reaction in each source database:
- KEGG R13162: Quillaic acid 3-O-beta-D-xylosyl-1,3-(beta-D-galactosyl-1,2)-beta-D-glucuronide-28-O-beta-D-xylosyl-1,4-alpha-L-rhamnosyl-1,2-beta-D-fucoside + UDP-apiose <=> Quillaic acid 3-O-beta-D-xylosyl-1,3-(beta-D-galactosyl-1,2)-beta-D-glucuronide-28-O-beta-D-apiosyl-1,3-beta-D-xylosyl-1,4-alpha-L-rhamnosyl-1,2-beta-D-fucoside + UDP
